A drug group

## Class
Gastrointestinal agent

This drug group is 5-HT3-receptor antagonist.
KEGG drug group DG01489

## Members
Alosetron
D07129  Alosetron (INN)
D02829  Alosetron hydrochloride (USAN)  <US>
Cilansetron
D03495  Cilansetron (USAN/INN)
D03496  Cilansetron hydrochloride (USAN)
Metoclopramide
D00726  Metoclopramide (JP18/INN)  <JP>
D02213  Metoclopramide hydrochloride (JAN)  <JP>
D05008  Metoclopramide hydrochloride (USP)  <US>
Ondansetron
D00456  Ondansetron (JAN/USP/INN)  <US>
D00678  Ondansetron hydrochloride hydrate (JAN/USP)  <JP/US>
Granisetron
D04370  Granisetron (JAN/USAN/INN)  <US>
D00677  Granisetron hydrochloride (JAN/USP)  <JP/US>
Tropisetron
D02130  Tropisetron (INN)
D02041  Tropisetron hydrochloride (JAN)
Dolasetron
D07867  Dolasetron (INN)
D00725  Dolasetron mesylate (USP)
Palonosetron
D07175  Palonosetron (INN)
D05343  Palonosetron hydrochloride (JAN/USP)  <JP/US>
D07218  Metergoline (INN)
Mirtazapine
D00563  Mirtazapine (JAN/USP/INN)  <JP/US>
D11056  Mirtazapine hydrate (JAN)
Vortioxetine
D10184  Vortioxetine (USAN)
D10185  Vortioxetine hydrobromide (JAN/USAN)  <JP/US>
D12544  Vortioxetine hemihydrobromide (USAN)
Ramosetron
D08466  Ramosetron (INN)
D02016  Ramosetron hydrochloride (JAN)  <JP>
Itasetron
D04642  Itasetron (USAN/INN)
D09749  Itasetron hydrochloride hydrate (JAN)
Tedatioxetine
D10170  Tedatioxetine (USAN)
D10171  Tedatioxetine hydrobromide (USAN)
Azasetron
D07481  Azasetron (INN)
D01613  Azasetron hydrochloride (JAN)
D02632  Indisetron hydrochloride (JAN)
D03060  Batanopride hydrochloride (USAN)
D03662  Dazopride fumarate (USAN)
D05348  Pancopride (USAN/INN)
D06253  Tropanserin hydrochloride (USAN)
D06353  Zacopride hydrochloride (USAN)
D06396  Renzapride (INN)
